Pathway: dimethylallyl diphosphate biosynthesis
Organism: Campylobacter jejuni subsp. jejuni serotype O:6 (strain 81116 / NCTC 11828)

Class: Isoprenoid biosynthesis

Sub-pathway: dimethylallyl diphosphate from (2E)-4-hydroxy-3-methylbutenyl diphosphate
Step 1 of 1: 4-hydroxy-3-methylbut-2-enyl diphosphate reductase, gene ispH (C8J_0831), UniProt A8FLU3, EC 1.17.7.4
  isopentenyl diphosphate + 2 oxidized [2Fe-2S]-[ferredoxin] + H2O = (2E)-4-hydroxy-3-methylbut-2-enyl diphosphate + 2 reduced [2Fe-2S]-[ferredoxin] + 2 H(+) [RHEA:24488]
  dimethylallyl diphosphate + 2 oxidized [2Fe-2S]-[ferredoxin] + H2O = (2E)-4-hydroxy-3-methylbut-2-enyl diphosphate + 2 reduced [2Fe-2S]-[ferredoxin] + 2 H(+) [RHEA:24825]
  Cofactors: [4Fe-4S] cluster
  Evidence for the pathway: by sequence model
